Pathway figure: Polyamine biosynthetic pathway and TbAdoMetDC ligands
Paper: Relief of autoinhibition by conformational switch explains enzyme activation by a catalytically dead paralog. Oleg A Volkov, et al. eLife. 2016;5:e20198. PMC5201418, F1

Caption: (A) Reactions catalyzed by T. brucei S-adenosyl-L-methionine decarboxylase (TbAdoMetDC/prozyme heterodimer), ornithine decarboxylase (TbODC) and spermidine synthase (TbSpdSyn) are shown. AdoMet, S-adenosyl-L-methionine; dcAdoMet, decarboxylated S-adenosyl-L-methionine; MTA, methylthioadenosine. (B) CGP 40215 (CGP) is a competitive inhibitor of AdoMetDC (C) Bis-tris propane (B3P), a buffer component in the TbAdoMetDC/prozyme crystallization solution.DOI: http://dx.doi.org/10.7554/eLife.20198.002
